Proposed model of the role of p47 in E
An Ehrlichia chaffeensis Tandem Repeat Protein Interacts with Multiple Host Targets Involved in Cell Signaling, Transcriptional Regulation, and Vesicle Trafficking  . Abdul Wakeel, et al. Infect Immun. 2009 May;77(5):1734-1745. PMC2681728, FIG. 8

Proposed model of the role of p47 in E. chaffeensis infection and survival in monocytes based on this study and previous reports (-, , ). Binding of E. chaffeensis to its receptor directly or indirectly activates FYN. Activated FYN tyrosine kinase phosphorylates and activates PLC-γ, which hydrolyzes membrane phospholipid PIP2 (phosphatidylinositol biphosphate), resulting in increased level of IP3 and release of Ca2+ from intracellular stores, and Ca2+ influx. FYN may regulate the function of IP3 receptor by phosphorylation and promoting release of Ca2+ from the endoplasmic reticulum. FYN also phosphorylates caveolin-1 involved in ehrlichial entry. p47-PTPN2 interaction modulates cytokine signaling events by exerting negative feedback on the Jak/Stat pathway by dephosphorylation of Jaks and Stats involved in intravacuolar maintenance and survival of E. chaffeensis. p47-PCGF5 interaction modulates gene transcription associated with cell signaling and remodeling of cytoskeleton, facilitating and supporting intracellular survival of E. chaffeensis. CAP1 promotes rapid actin dynamics in conjunction with ADF/cofilin and is required for cell morphology, migration, and endocytosis. Mitochondrial shuttling of CAP1 promotes actin- and cofilin-dependent apoptosis, which may play important role in release of DC ehrlichiae from the monocyte.

Text mining of the figure suggests these Homo sapiens genes: FYN, PCGF5, PTPN2
